an inositol phosphomannosylinositol-1-phospho-N-acyl-(4R)-4-hydroxysphinganine + H2O = mannosyldiinositol-1-phosphate + an N-acyl-(4R)-4-hydroxysphinganine + H(+)
Rhea reaction RHEA:55700

Left side:
- an inositol phosphomannosylinositol-1-phospho-N-acyl-(4R)-4-hydroxysphinganine [inositol phosphomannosylinositol-1-phospho-N-acylphytosphingosine(2−)]: CHEBI:139090; formula C37H68NO25P2R, charge -2; SMILES *C(=O)N[C@@H](COP(=O)([O-])O[C@@H]1[C@H](O)[C@H](O)[C@@H](O)[C@H](O)[C@H]1OC1O[C@H](COP(=O)([O-])O[C@@H]2[C@H](O)[C@H](O)[C@@H](O)[C@H](O)[C@H]2O)[C@@H](O)[C@H](O)[C@@H]1O)[C@H](O)[C@H](O)CCCCCCCCCCCCCC
- H2O [water]: CHEBI:15377; formula H2O, charge 0; SMILES O
Right side:
- mannosyldiinositol-1-phosphate [mannose-(1D-myo-inositol 1-phosphate)2(3−)]: CHEBI:139148; formula C18H31O22P2, charge -3; SMILES O=P([O-])([O-])O[C@@H]1[C@H](O)[C@H](O)[C@@H](O)[C@H](O)[C@H]1OC1O[C@H](COP(=O)([O-])O[C@@H]2[C@H](O)[C@H](O)[C@@H](O)[C@H](O)[C@H]2O)[C@@H](O)[C@H](O)[C@@H]1O
- an N-acyl-(4R)-4-hydroxysphinganine [N-acylphytosphingosine]: CHEBI:31998; formula C19H38NO4R, charge 0; SMILES *C(=O)N[C@@H](CO)[C@H](O)[C@H](O)CCCCCCCCCCCCCC
- H(+) [hydron]: CHEBI:15378; formula H, charge 1; SMILES [H+]
Reaction SMILES (left to right): *C(=O)N[C@@H](COP(=O)([O-])O[C@@H]1[C@H](O)[C@H](O)[C@@H](O)[C@H](O)[C@H]1OC1O[C@H](COP(=O)([O-])O[C@@H]2[C@H](O)[C@H](O)[C@@H](O)[C@H](O)[C@H]2O)[C@@H](O)[C@H](O)[C@@H]1O)[C@H](O)[C@H](O)CCCCCCCCCCCCCC.[H]O[H]>>O=P([O-])([O-])O[C@@H]1[C@H](O)[C@H](O)[C@@H](O)[C@H](O)[C@H]1OC1O[C@H](COP(=O)([O-])O[C@@H]2[C@H](O)[C@H](O)[C@@H](O)[C@H](O)[C@H]2O)[C@@H](O)[C@H](O)[C@@H]1O.*C(=O)N[C@@H](CO)[C@H](O)[C@H](O)CCCCCCCCCCCCCC.[H+]
Status: approved, chemically balanced.
General form of 1 reaction(s):
- an inositol phosphomannosyl-alpha-1->6-inositol-1-phospho-N-acyl-4R-hydroxysphinganine + H2O = alpha-D-mannosyl-di-(inositol-1-phosphate) + an N-acyl-(4R)-4-hydroxysphinganine + H(+) (RHEA:66316)

Enzymes curated in Swiss-Prot (1 proteins, 1 organisms):
- Saccharomyces cerevisiae (strain ATCC 204508 / S288c) (Baker's yeast): ISC1, Inositol phosphosphingolipids phospholipase C (P40015; physiological direction left-to-right; experimental; PMID:11006294)

Literature: PMID:11006294
